# 4-nitrophenylphosphatase (Solyc11g008620.1, UniProt K4D5C2)

Organism: not recorded

## Reactions catalysed
Phosphoglycolic acid + Water => Glycolic acid + Phosphate